# E3 ubiquitin-protein ligase SIAH1
KEGG ortholog K04506
Symbol: SIAH1
EC: 2.3.2.27

Pathways:
- MAPK signaling pathway - fly (map04013)
- p53 signaling pathway (map04115)
- Ubiquitin mediated proteolysis (map04120)
- Mitophagy - animal (map04137)
- Wnt signaling pathway (map04310)

Diseases:
- Neurodevelopmental disorder with defects of ubiquitin-proteasome system (H02715)

Functional classification:
- KEGG Orthology (KO) > Brite Hierarchies > Protein families: genetic information processing > Ubiquitin system
- Enzymes > 2. Transferases > 2.3  Acyltransferases > 2.3.2  Aminoacyltransferases > 2.3.2.27  RING-type E3 ubiquitin transferase
- Ubiquitin system > Ubiquitin ligases (E3) > Single Ring-finger type E3 > SINA (Seven in absentia) proteins

Genes in model organisms:
- Homo sapiens (human): SIAH1
- Mus musculus (house mouse): Siah1a, Siah1b
- Drosophila melanogaster (fruit fly): sinah, sina
- Caenorhabditis elegans (nematode): siah-1
- Arabidopsis thaliana (thale cress): AT1G66620, AT1G66630, AT1G66650, AT1G66660, AT2G41980, AT3G13672, SINAT2, AT3G61790, AT4G27880, AT5G37870, AT5G37890, AT5G37900, AT5G37910, AT5G37930, AT5G53360, AT5G62800
- Rattus norvegicus (rat): Siah1
- Danio rerio (zebrafish): siah1
- Oryza sativa japonica (Japanese rice): 107276545, 112937424, 112937615, 136351892, 136356525, 136356526, 136356527, 4326047, 4327774, 4328179, 4329066, 4337836, 4338181, 4340862, 4344172, 9266295, 9268150, 9269391

References:
- Venables JP et al. SIAH1 targets the alternative splicing factor T-STAR for degradation by the proteasome. Hum Mol Genet 13:1525-34 (2004) doi:10.1093/hmg/ddh165
- Nemani M et al. Activation of the human homologue of the Drosophila sina gene in apoptosis and tumor suppression. Proc Natl Acad Sci U S A 93:9039-42 (1996) PMID:8799150
